# GRB7
Organism: Homo sapiens
Protein name: Growth factor receptor-bound protein 7

Receptors in cell-cell communication lists:
1. ERBB2 (Receptor tyrosine-protein kinase erbB-2): listed by Cellinker (via LIANA)
2. ERBB3 (Receptor tyrosine-protein kinase erbB-3): listed by Cellinker (via LIANA)